MNXR144991: gamma-F420-1:gamma-L-glutamate ligase

Reaction: GDP (MNXM1103285) + oxidized coenzyme F420-2 (MNXM1364226) + phosphate (MNXM9) = GTP (MNXM1103553) + coenzyme ferredoxin 420-1 (MNXM732475) + L-glutamate (MNXM741173)
Not balanced or not checked.
Compounds:
- GDP (MNXM1103285; chebi:58189), C10H12N5O11P2, charge -3, SMILES NC1=NC2=C(N=CN2[C@@H]2O[C@H](COP(=O)([O-])OP(=O)([O-])[O-])[C@@H](O)[C@H]2O)C(=O)N1
- oxidized coenzyme F420-2 (MNXM1364226; chebi:57922), C29H31N5O18P, charge -5, SMILES C[C@H](OP(=O)([O-])OC[C@@H](O)[C@@H](O)[C@@H](O)CN1C2=CC(O)=CC=C2C=C2C(=O)[N-]C(=O)N=C21)C(=O)N[C@@H](CCC(=O)N[C@@H](CCC(=O)[O-])C(=O)[O-])C(=O)[O-]
- phosphate (MNXM9; chebi:43474), HO4P, charge -2, SMILES [H]OP(=O)([O-])[O-]
- GTP (MNXM1103553; chebi:37565), C10H12N5O14P3, charge -4, SMILES NC1=NC2=C(N=CN2[C@@H]2O[C@H](COP(=O)([O-])OP(=O)([O-])OP(=O)([O-])[O-])[C@@H](O)[C@H]2O)C(=O)N1
- coenzyme ferredoxin 420-1 (MNXM732475; seedM:cpd15865)
- L-glutamate (MNXM741173; chebi:29985), C5H8NO4, charge -1, SMILES [NH3+][C@@H](CCC(=O)[O-])C(=O)[O-]

The same reaction in each source database:
- ModelSEED rxn10526 (gamma-F420-1:gamma-L-glutamate ligase; GF4GL-1): L-Glutamate + GTP + coenzyme ferredoxin 420-1 = Phosphate + GDP + H+ + coenzyme ferredoxin 420-2 (oxidized)
